6-Thioxanthine 5'-monophosphate
KEGG compound C16618

Properties:
* Formula: C10H13N4O8PS
* Exact mass: 380.0192
* Mol weight: 380.27

Reactions:
* 6-Thioinosine-5'-monophosphate + NAD+ + H2O <=> 6-Thioxanthine 5'-monophosphate + NADH + H+ (R08240, EC 1.1.1.205)
* 6-Thioxanthine 5'-monophosphate + ATP + L-Glutamine + H2O <=> 6-Thioguanosine monophosphate + AMP + Diphosphate + L-Glutamate (R08244, EC 6.3.5.2)

Pathways:
* Drug metabolism - other enzymes (map00983)

Cross-references:
* CAS: 3237-49-8
* PubChem: 51090944
* NIKKAJI: J2.804.101B
